MNXR155077: CDP-diacylglycerol: myo-inositol 3-phosphatidyl transferase (20:5(5Z,8Z,11Z,14Z,17Z)/16:1(9Z))

Reaction: CDP-1,2-diacyl-sn-glycerol(20:5(5Z,8Z,11Z,14Z,17Z)/16:1(9Z)) + myo-inositol = Phosphatidylinositol(20:5(5Z,8Z,11Z,14Z,17Z)/16:1(9Z)) + CMP
Not balanced or not checked.
Compounds:
- CDP-1,2-diacyl-sn-glycerol(20:5(5Z,8Z,11Z,14Z,17Z)/16:1(9Z)) (MNXM1092668; biggM:cdp12dgr205n31619Z)
- myo-inositol (MNXM1105941; chebi:17268), C6H12O6, charge 0, SMILES O[C@H]1[C@H](O)[C@@H](O)[C@H](O)[C@@H](O)[C@H]1O
- Phosphatidylinositol(20:5(5Z,8Z,11Z,14Z,17Z)/16:1(9Z)) (MNXM1093622; biggM:pail205n31619Z)
- CMP (MNXM1103302; chebi:60377), C9H12N3O8P, charge -2, SMILES NC1=NC(=O)N([C@@H]2O[C@H](COP(=O)([O-])[O-])[C@@H](O)[C@H]2O)C=C1

The same reaction in each source database:
- BiGG CDIPT_EPA_HDE_c (CDP-diacylglycerol: myo-inositol 3-phosphatidyl transferase (20:5(5Z,8Z,11Z,14Z,17Z)/16:1(9Z))): CMP C9H12N3O8P + H+ + Phosphatidylinositol(20:5(5Z,8Z,11Z,14Z,17Z)/16:1(9Z)) = Myo-Inositol + CDP-1,2-diacyl-sn-glycerol(20:5(5Z,8Z,11Z,14Z,17Z)/16:1(9Z))
